CDH15: pathway-derived functional interactions
Reactome functional interaction network. Organism: Homo sapiens.

- CDH15 is acted on by [catalysis, same complex, shared input] CTNNB1.
- CDH15 is acted on by [catalysis] MAP2K6.
- CDH15 is functionally linked, without direction, to [same complex, shared input] ABL1, ACTA1, ACTA2, ACTB, ACTBL2, ACTC1, ACTG1, ACTG2, BNIP2, BOC, CDC42, CDON, CTNNA1, CTNNA2, CTNND1, JUP, MAPK11, MAPK12, MAPK14, SPAG9.
- CDH15 is functionally linked, without direction, to [same complex] CTNNA3, CTNNAL1.
- CDH15 is functionally linked, without direction, to [shared input] CDH1, CDH10, CDH11, CDH12, CDH13, CDH16, CDH17, CDH18, CDH19, CDH20, CDH22, CDH23, CDH24, CDH3, CDH4, CDH5, CDH6, CDH7, CDH8, CDH9, CDHR1, CDHR2, CELSR1, CELSR2, CELSR3, DCHS1, FAT1, FAT2, PCDH1, PCDH10, PCDH11X, PCDH11Y, PCDH12, PCDH15, PCDH20, PCDH7, PCDH8, PCDH9, PCDHA1, PCDHA10, PCDHA11, PCDHA12, PCDHA13, PCDHA2, PCDHA3, PCDHA4, PCDHA5, PCDHA6, PCDHA7, PCDHA8, PCDHA9, PCDHAC1, PCDHAC2, PCDHB1, PCDHB10, PCDHB11, PCDHB12, PCDHB13, PCDHB14, PCDHB15, PCDHB16, PCDHB2, PCDHB3, PCDHB4, PCDHB5, PCDHB6, PCDHB7, PCDHB8, PCDHGA1, PCDHGA10, PCDHGA11, PCDHGA12, PCDHGA2, PCDHGA3, PCDHGA5, PCDHGA6, PCDHGA7, PCDHGA8, PCDHGB1, PCDHGB2, PCDHGB4, PCDHGB6, PCDHGB7, PCDHGC3, PCDHGC4, PCDHGC5.